Organism: Homo sapiens

Regulation collected from pathway and interaction resources:
[this gene product] ([this gene product]) acts on [this gene product] [HINT, ICELLNET, Lit-BM-17; PMID 20007810, 21982860, 34433057, 35922511]
COL10A1 (Collagen alpha-1(X) chain) acts on [this gene product] [Cellinker; PMID 16754721]
COL1A1 (Collagen alpha-1(I) chain) acts on [this gene product] [Cellinker; PMID 16754721]
COL1A2 (Collagen alpha-2(I) chain) acts on [this gene product] [Cellinker; PMID 16754721]
COL2A1 (Collagen alpha-1(II) chain) acts on [this gene product] [Cellinker; PMID 16754721]
COL3A1 (Collagen alpha-1(III) chain) acts on [this gene product] [Cellinker; PMID 16754721]
COL5A1 (Collagen alpha-1(V) chain) acts on [this gene product] [Cellinker; PMID 16754721]
COL5A2 (Collagen alpha-2(V) chain) acts on [this gene product] [Cellinker; PMID 16754721]
CSK (Tyrosine-protein kinase CSK) acts on [this gene product] [HPRD, PhosphoPoint; PMID 16380958]
FGFR4 (Fibroblast growth factor receptor 4) acts on [this gene product] [Cellinker, Wojtowicz2020; PMID 32822567]
LILRB4 (Leukocyte immunoglobulin-like receptor subfamily B member 4) acts on [this gene product] [CellPhoneDB, LRdb, connectomeDB2020; PMID 19283782]
SFTPD (Pulmonary surfactant-associated protein D) acts on [this gene product] [ICELLNET, connectomeDB2020; PMID 24585933]
FOXP3 (Forkhead box protein P3) regulates transcription of [this gene product] [HTRIdb; PMID 20554955]
MYC (Myc proto-oncogene protein) induces transcription of [this gene product] [DoRothEA-A, HTRI, HTRIdb, RegNetwork, TRED, DoRothEA confidence A; PMID 12747840]
Binding partners, no direction known: PTPN11 [HPRD, SPIKE; PMID 9285412, 16189514]; PTPN6 [BioGRID, HINT, HPRD, InnateDB, IntAct, Lit-BM-17, SPIKE; PMID 15703304, 10660620, 10764762, 11160222, 11171044, 11328818, 10903717, 9285412, 16189514]

Intercellular roles and location: adhesion, cell adhesion, cell surface, cell surface ligand, extracellular, intracellular, ligand, matrix adhesion, plasma membrane, plasma membrane transmembrane, receptor, transmembrane, transmembrane predicted

Target: LAIR1
Identifier: Q6GTX8
Protein name: Leukocyte-associated immunoglobulin-like receptor 1